Text mining of the figure suggests these Homo sapiens genes: ACE2, ACE, TNF

Caption: SARS-Cov-2 binds to ACE2 in order to enter the cell. Subsequent activation of the RAAS pathway induces endothelial dysfunction, which will lead to the generation of ROS and the secretion of pro-inflammatory cytokines (IL-1, IL-6, TNF-α), resulting in a cytokine storm as well as hypercoagulation and a rise in thrombotic events culminating in an increase in the severity of the disease. ACE, angiotensin converting enzyme; RAAS, renin-angiotensin-aldosterone system; ROS, reactive oxygen species; IL, interleukin; TNF-α, tumor necrosis factor-α; Ang, angiotensin.
Paper: Endothelial dysfunction and COVID-19 (Review). Jalil Daher. Biomed Rep. 2021 Dec;15(6):102. PMC8517756, F2
Pathway figure: Endothelial dysfunction and COVID-19 (Review)
